# Xeruborbactam sodium (USAN)
KEGG drug D12960

[Properties]
- Formula: C10H8BFO5. 2Na
- Exact mass: 284.0244
- Mol weight: 283.96

[Efficacy]
- Antibacterial, beta-Lactamase inhibitor

[Targets]
- beta-lactamases

[Class]
- Antibacterial
- DG01479  beta-Lactamase inhibitor

[Classification]
- Drug groups > Antibacterial > DG01479  beta-Lactamase inhibitor > DG03323  Xeruborbactam
- Antimicrobials > Antibacterials > Cell wall biosynthesis inhibitor, beta-lactam > beta-Lactamase inhibitor

[Comment]
- Treatment of Gram-negative bacterial infection
- Chemical structure group: DG03323

[Cross-references]
- CAS: 2170848-99-2
- PubChem: 503268980
